Pik3ca: innate immunity interactions
Curated in InnateDB. Organism: Mus musculus.

- Pik3ca physically interacts with Ctnnb1 (physical interaction). coimmunoprecipitation, keratinocyte, PMID 10477752
- Pik3ca physically interacts with Pik3r1 (physical interaction). coimmunoprecipitation, skeletal muscle, PMID 9988280; coimmunoprecipitation, keratinocyte, PMID 10477752; coimmunoprecipitation, keratinocyte cell line, PMID 15817165; coimmunoprecipitation, fibroblast, PMID 9819398; coimmunoprecipitation, macrophage, ascites, PMID 18250410